XIN_ABA-WT_UP
Arabidopsis thaliana, PlantGSEA

Induced by ABA in wild-type (Ws) (Table S 1 PubmedID:16258012)

Collection: Literature

Genes (261):
AAP1, ABCG1, ABCG22, ABCG6, ABF3, ABI1, AGP14, AGP2, AIR12, AIRP2, ALMT1, ALMT12, ANNAT4, AOC1, AP4.3A, APL3, APL4, AR791, ARD4, AT1G05340, AT1G09480, AT1G09490, AT1G10640, AT1G13930, AT1G14730,
AT1G19970, AT1G20070, AT1G21400, AT1G21790, AT1G26450, AT1G30700, AT1G50630, AT1G53560, AT1G56300, AT1G56320, AT1G59740, AT1G61890, AT1G65690, AT1G67360, AT1G68570, AT1G68850, AT1G73390, AT1G73480, AT1G74460, AT1G75170, AT1G75900, AT1G78070, AT1G78210, AT2G04570, AT2G05540,
AT2G16630, AT2G17500, AT2G22510, AT2G22930, AT2G23540, AT2G28400, AT2G34810, AT2G37870, AT2G39110, AT2G39920, AT2G41190, AT2G43530, AT2G43550, AT2G47780, AT2G48130, AT3G05640, AT3G11420, AT3G14060, AT3G14067, AT3G15350, AT3G22600, AT3G22620, AT3G23840, AT3G43270, AT3G47295,
AT3G48460, AT3G48510, AT3G53980, AT3G55290, AT3G55310, AT3G56080, AT3G57010, AT4G05590, AT4G09500, AT4G14270, AT4G17280, AT4G18650, AT4G21630, AT4G21640, AT4G21650, AT4G22870, AT4G23050, AT4G24130, AT4G27560, AT4G27570, AT4G30470, AT4G33040, AT4G33540, AT4G33550, AT4G36610,
AT4G37560, AT5G01870, AT5G02230, AT5G09620, AT5G12420, AT5G13400, AT5G14130, AT5G15180, AT5G15190, AT5G22460, AT5G22860, AT5G27930, AT5G34780, AT5G37990, AT5G38030, AT5G43150, AT5G45950, AT5G47330, AT5G47530, AT5G50100, AT5G54300, AT5G57040, AT5G57610, AT5G57785, AT5G59480,
AT5G59845, AT5G61820, AT5G65990, AT5G66000, BAM1, BETA-VPE, BGAL12, BGAL8, BGAL9, BGLU18, BGLU45, BGLU7, bHLH093, CAD9, CAX3, CDS1, CEP3, CER2, CER3, CHIA, ChiC, CHIL, CHX17, CIPK5, CLH1,
COR15A, COR413-PM1, COR47, CORI3, CPK15, CYP707A2, CYP707A3, CYP71B28, CYS2, DIN2, EDA4, ENODL18, ERD10, ERD9, ESL1, EULS3, EXLB1, EXPA16, EXPA4, F3H, FAR1, FBH3, FMO GS-OX4, G-TMT, G3Pp4,
GA2OX6, GBF3, GDU4, GGH2, GH3.17, GolS1, GPAT4, GPDHC1, GSTU8, HAB1, HAE, HAI1, HB-12, HB-7, HB21, HCD1, HCHIB, HHP1, HMT3, HVA22D, HVA22E, IGMT5, JAL23, KAI2, KCS3,
KIN1, LACS2, LACS8, LEA14, LPPgamma, LTI30, LTI78, LTP3, MBF1C, MIZ1, MTP11, MYB3, MYB74, MYB96, NAC032, NDB2, NHX2, NIC3, P5CS1, P5CS2, PAL4, PAS2, PELPK1, PELPK2, PGDH,
PIP1;4, PLP1, PLP5, PP2CA, PSK3, RCI2A, RCI2B, RD20, RD26, RWP1, SAC3A, SBTI1.1, scpl10, SCPL11, SCPL12, SIP3, SKP2A, SKP2B, SNRK2.7, SPDS3, SPS2F, SQP2, ST2A, STR18, SULTR3;1,
SUS1, SVB, TIP2;2, TIP2;3, TLP-3, TPS-CIN, TRX5, UGE5, UGT76E11, WES1, ZW9
